MNXR165161: reaction in the MetaNetX namespace

Reaction: H(+) (MNXM1) + AI-77-B (MNXM819563) = amicoumacin C (MNXM819564) + H2O (WATER)
Mass and charge balanced.
Compounds:
- H(+) (MNXM1; mnx:PROTON), H, charge 1, SMILES [H+]
- AI-77-B (MNXM819563; chebi:210281), C20H28N2O8, charge 0, SMILES CC(C)C[C@H](NC(=O)[C@@H](O)[C@@H](O)[C@@H](N)CC(=O)O)[C@@H]1CC2=CC=CC(O)=C2C(=O)O1
- amicoumacin C (MNXM819564; metacycM:CPD-22564), C20H27N2O7, charge 1, SMILES CC(C)C[C@H](NC(=O)[C@@H](O)[C@H]1OC(=O)C[C@@H]1[NH3+])[C@@H]1CC2=C(C(=O)O1)C(O)=CC=C2
- H2O (WATER; mnx:WATER), H2O, charge 0, SMILES [H]O[H]

The same reaction in each source database:
- MetaCyc RXN-20945: amicoumacin B + H+ => amicoumacin C + H2O
